Regulated operon: nifS-yrxA
Species: Bacillus subtilis 168
Database: DBTBS 4.1

Genes
Genes Synonyms Direction Genome position Function COG ID
nifS
+ 2849569..2850756 COG1104E
yrxA nadR + 2849941..2850477

 

Operon evidence: Genome analysis
Reference: Sun D & Setlow P (1993)

Promoters

Binding factor Regulation Location Absolute position Binding seq.(cis-element) Experimental evidence
SigA Promoter -47:+18 2849485..2849549 TTACACCTGTCTTGACACCTATATTTACACAAGGATAAAATAAACTCAAGAGTTTTTTATGGAGA Sun D & Setlow P (1993): PE
YrxA Negative -68:+40 2849464..2849571 CATATGCCATCCTCCTGTTGTTTACACCTGTCTTGACACCTATATTTACACAAGGATAAAATAAACTCAAGAGTTTTTTATGGAGAACGGATGGAGGAAGACCGGATG Sun D & Setlow P (1993): HM
Rossolillo P, et al. (2005): GS RT-PCR

Terminator

Terminator sequence Absolute position Position from stop codon Free energy [kcal/mol] Downstream of
AAAAAGCCCTCTAGTGGGCTTTTTTTATAATTGG
     >>>>      <<<<
2851264..2851277
787..800
-7.6
yrxA
